Organism: Bacillus subtilis subsp. subtilis str. 168
Source: Abasy Atlas
Method: natural decomposition of the regulatory network into locally independent modules

Genes:
- aroA: 5-enolpyruvylshikimate-3-phosphate synthetase AroA
- hisC: histidinol-phosphate aminotransferase
- mtrB: transcription attenuation protein MtrB
- trpA: tryptophan synthase alpha chain
- trpB: tryptophan synthase beta chain
- trpC: indole-3-glycerol phosphate synthase
- trpD: anthranilate phosphoribosyltransferase
- trpE: anthranilate synthase component 1
- trpF: N-(5'-phosphoribosyl)anthranilate isomerase
- tyrA: prephenate dehydrogenase

Regulatory module: Module M80: tryptophan biosynthetic process
Enriched processes: tryptophan biosynthetic process (GO:0000162, q = 3.9e-08)
